Pathway figure: Crosstalk between intestine and liver in the pathophysiology of NAFLD
Paper: Advances in the Involvement of Gut Microbiota in Pathophysiology of NAFLD. Xiaofan Jiang, et al. Front Med (Lausanne). 2020;7:361. PMC7403443, F1
Possible Homo sapiens genes, matched automatically to the figure's text: BAS, FGF19, PPARA, S1PR2, TLR4, GIP

Caption: The crosstalk between intestine and liver in the pathophysiology of NAFLD. Certain intestine hormones, e.g., GLP-1 and GIP, reduce hepatic glucose production and fat accumulation. In L cells, secondary BAs stimulate GLP-1 synthesis and release via TGR5 activation whereas primary BAs activate FXR to inhibit GLP-1 synthesis and release. Other intestine hormones, e.g., FGF15 and FGF19, decrease hepatic lipogenesis. BAs stimulate FXR in ileal enterocytes, leading to the release of FGF15/19 into circulation. After reaching to hepatocytes, FGF15/19 suppresses BA synthesis through inhibiting CYP7A1 expression. Increased gut permeability, altered composition of gut microbiota, and elevated levels of gut microbiota metabolites such as ethanol are shown to enhance hepatocyte fat deposition and increase the flow of LPS into the circulation to promote proinflammatory responses through activating TLR4 signaling pathway in target cells. In hepatocytes, certain primary BAs acts through activating FXR to suppress the activity of SREBP-1c and thus reduces the expressions of lipogenic genes. Primary BAs also inhibit CYP7A1 expression and thus reduces BAs synthesis. Certain secondary BAs inhibit the activation of hepatic FXR. In addition to activation of FXR, BAs are shown to regulate hepatic lipid and sterol metabolism through activating S1PR2. Certain gut microbiota metabolites such as SCFAs and indole reduce hepatocyte fat deposition and proinflammatory responses via decreasing TNFα and IL-1β and/or activating PPARα, AMPK, and Nrf2.
